Neural immunomodulation patterns of oyster hemocytes at protein level after LPS stimulation
A Signaling Pathway to Mediate the Combined Immunomodulation of Acetylcholine and Enkephalin in Oyster Crassostrea gigas. Zhaoqun Liu, et al. Front Immunol. 2020;11:616. PMC7180215, F6

The neural immunomodulation patterns of oyster hemocytes at protein level after LPS stimulation.
